SPOPL: pathway-derived functional interactions
Reactome functional interaction network. Organism: Homo sapiens.

SPOPL is functionally linked, without direction, to [same complex] SPOP.